MNXR206419: reaction in the MetaNetX namespace

Reaction: Probenecid Acyl Beta-D-Glucuronide (MNXM1560733) [side 1] = Probenecid Acyl Beta-D-Glucuronide (MNXM1560733) [side 2]
Mass and charge balanced. Transport between compartments.

The same reaction in each source database:
- VMH PROB_GLCt: Probenecid Acyl Beta-D-Glucuronide [extracellular] => Probenecid Acyl Beta-D-Glucuronide [cytosol]
- VMH PROB_GLCtex: Probenecid Acyl Beta-D-Glucuronide [extracellular] => Probenecid Acyl Beta-D-Glucuronide [periplasm]
